# uncharacterized protein
KEGG ortholog K05739
Symbol: seaA

[Functional classification]
KEGG Orthology (KO) > Not Included in Pathway or Brite > Poorly characterized > Function unknown

[Genes in model organisms]
Bacillus subtilis subsp. subtilis 168: seaA
